sucrose-3-decanoyl-4-isoveleroyl-3'-isovalerate (cpd32908) in ModelSEED biochemistry

formula C32H56O14, charge 0, mass 664.786; SMILES CCCCCCCCCC(=O)O[C@@H]1[C@@H](O)[C@@H](O[C@]2(CO)O[C@H](CO)[C@@H](O)[C@@H]2OC(=O)CC(C)C)O[C@H](CO)[C@H]1OC(=O)CC(C)C; InChIKey QZMOYTNIBYYCJU-HJSAGUBHSA-N

Synonyms: 3-decanoyl-3',4-di(3-methylbutanoyl)sucrose; 3-decanoyl-3',4-di(isovaleryl)sucrose

MetaCyc CPD-19055

Formed in:
- Isovaleryl-CoA + sucrose-3-decanoyl-4-isovalerate <=> CoA + sucrose-3-decanoyl-4-isoveleroyl-3'-isovalerate (rxn57603)
Consumed in:
- Acetyl-CoA + sucrose-3-decanoyl-4-isoveleroyl-3'-isovalerate <=> CoA + sucrose-2-acetyl-3-decanoyl-4-isovaleroyl-3'-isovalerate (rxn60207)